methane oxidation to methanol II (MetaCyc pathway; reactions matched in BKMS-react)

1. methane + electron-transfer quinol + dioxygen = methanol + electron-transfer quinone + H2O
   enzyme: methane monooxygenase (particulate) (EC 1.14.18.3)
   note: natural substrates
   ids: MetaCyc RXN-12219
Gene names in square brackets are Swiss-Prot proteins with that EC number.